Reaction: 2''-O-alpha-L-rhamnosylisoorietin = maysin + H(+) + H2O
Mass and charge balanced.

The same reaction in each source database:
- MetaCyc: alpha-L-rhamnosylisoorientin => maysin + H2O
- ModelSEED: Isoorientin 2''-O-rhamnoside = H2O + 2-(3,4-dihydroxyphenyl)-5,7-dihydroxy-6-[4-hydroxy-6-methyl-5-oxo-3-(3,4,5-trihydroxy-6-methyloxan-2-yl)oxyoxan-2-yl]chromen-4-one

Names: RXN-9085.c
EC numbers: 4.2.1
Source identifiers: MetaCyc RXN-9085, ModelSEED rxn25363
MetaNetX MNXR122636
